One subsystem of Taffi2014 - Extension of metabolic reconstruction of Pseudomonas putida KT2440 with aerobic pathway of PCBs degradation (BioModels MODEL1407250000), a genome-scale metabolic model of Pseudomonas putida: 2 reactions and 3 genes.

- D-Fructose [extracellular] + Phosphoenolpyruvate [cytoplasm] -> D-Fructose 1-phosphate [cytoplasm] + Pyruvate [cytoplasm]. D-fructose transport via PEP:Pyr PTS, encoded by (PP_0793) and (PP_0795). PMID 17416664.
- ATP + D-Fructose 1-phosphate <-> ADP + D-Fructose 1,6-bisphosphate + H+ in the cytoplasm. fructose-1-phosphate kinase reversible (EC 2.7.1.56), encoded by PP_0794. PMID 15576775.

Genes: PP_0794, PP_0793, PP_0795

Subsystem: Fructose Metabolism